MNXR136162: FMN-dependent monooxygenase (hexanesulfonate)

Reaction: FMNH2 + 1-hexanesulfonic acid + O2 = FMN + sulfite + hexanal + H2O
Mass and charge balanced.
Compounds:
- FMNH2 (MNXM1107623; chebi:57618), C17H21N4O9P, charge -2, SMILES CC1=C(C)C=C2C(=C1)NC1=C(NC(=O)NC1=O)N2C[C@H](O)[C@H](O)[C@H](O)COP(=O)([O-])[O-]
- 1-hexanesulfonic acid (MNXM11814; chebi:231577), C6H14O3S, charge 0, SMILES CCCCCCS(=O)(=O)O
- O2 (MNXM735438; chebi:15379), O2, charge 0, SMILES O=O
- FMN (MNXM1364147; chebi:17621), C17H21N4O9P, charge 0, SMILES CC1=C(C)C=C2C(=C1)N=C1C(=O)NC(=O)N=C1N2C[C@H](O)[C@H](O)[C@H](O)COP(=O)(O)O
- sulfite (MNXM726339; chebi:17359), O3S, charge -2, SMILES O=S([O-])[O-]
- hexanal (MNXM8718; chebi:88528), C6H12O, charge 0, SMILES CCCCCC=O
- H2O (WATER; mnx:WATER), H2O, charge 0, SMILES [H]O[H]

The same reaction in each source database:
- ModelSEED rxn10067 (FMN-dependent monooxygenase (hexanesulfonate); FDMO3): O2 + FMNH2 + hexanesulfonate = H2O + FMN + Sulfite + hexanal
